Pathway figure: The role of circulating mesenchymal progenitor cells (fibrocytes) in the pathogenesis of pulmonary fibrosis.
Paper: The role of circulating mesenchymal progenitor cells (fibrocytes) in the pathogenesis of pulmonary fibrosis. Robert M. Strieter, et al. J Leukoc Biol. 2009 Nov;86(5):1111-1118. PMC2774878, F2
Possible Homo sapiens genes, matched automatically to the figure's text: EGF, CXCL12, VHL, CXCR4

Caption: Cartoon demonstrating the signaling pathways for the up-regulation of CXCR4 expression on fibrocytes related to the role of hypoxia and activation of the PI3K/AKT/mTOR pathway that culminates in promoting trafficking of CXCR4+ fibrocytes to the lung in response to CXCL12. VHL, Von Hippel-Lindau; GF, growth factor.
